HSD17B4: pathway-derived functional interactions
Reactome functional interaction network. Organism: Homo sapiens.

- HSD17B4 is acted on by [catalysis] TYSND1.
- HSD17B4 is acted on by [expression control] SP1, TFAP2A.
- HSD17B4 is functionally linked, without direction, to [same complex, shared input] PEX10, PEX12, PEX13, PEX14, PEX2, PEX5.